N-acetyl-D-mannosamine (cpd39417) in ModelSEED biochemistry

formula C8H15NO6, charge 0; SMILES CC(=O)N[C@H](C=O)[C@@H](O)[C@H](O)[C@H](O)CO; InChIKey MBLBDJOUHNCFQT-WCTZXXKLSA-N

Synonyms: D-ManNAc

ChEBI 17122

Formed in:
- aceneuramate <=> Pyruvate + N-acetyl-D-mannosamine (rxn49535)
- H2O + UDP-N-acetylglucosamine => UDP + H+ + N-acetyl-D-mannosamine (rxn49974)
Consumed in:
- H2O + Phosphoenolpyruvate + N-acetyl-D-mannosamine => Phosphate + Neu5Ac (rxn49271)
- ATP + N-acetyl-D-mannosamine <=> ADP + H+ + N-acetyl-D-mannosamine 6-phosphate (rxn49670)